Biotransformation rule bt0313: Dienelactone derivative -> Maleylacetate derivative (EAWAG-BBD)

Aerobic Likelihood: Likely
EAWAG-BBD Reaction(s):
- cis-4-Carboxymethylenebut-2-en-4-olide ([O-]C(=O)\C=C1OC(=O)C=C\1) + H2O => Maleylacetate ([O-]C(=O)CC(=O)\C=C/C([O-])=O) + H+; catalysed by dienelactone hydrolase (EC 3.1.1.45); reference: Pathak D, Ollis D. J Mol Biol (1990) 214(2): 497-525.
- trans-4-Carboxymethylenebut-2-en-4-olide ([O-]C(=O)\C=C1/OC(=O)C=C1) + H2O,H+ => Maleylacetate ([O-]C(=O)CC(=O)\C=C/C([O-])=O); catalysed by dienelactone hydrolase (EC 3.1.1.45); reference: Pathak D, Ollis D. J Mol Biol (1990) 214(2): 497-525.
- 2-Chloro-3-methyl-cis/trans-dienelactone (CC1=C(Cl)\C(OC1=O)=C/C([O-])=O) + OH- => 3-Chloro-2-methylmaleylacetate (C\C(C([O-])=O)=C(/Cl)C(=O)CC([O-])=O); catalysed by dienelactone hydrolase (EC 3.1.1.45); reference: Pollmann K, Kaschabek S, Wray V, Reineke W, Pieper DH. J Bacteriol (2002) 184(19): 5261-74.
- 2-Chloro-5-methyl-cis-dienelactone (C\C(C([O-])=O)=C1/OC(=O)C(Cl)=C1) + OH- + H+ => 2-Chloro-5-methylmaleylacetate (CC(C([O-])=O)C(=O)\C=C(\Cl)C([O-])=O) + H+; catalysed by dienelactone hydrolase (EC 3.1.1.45); reference: Pollmann K, Kaschabek S, Wray V, Reineke W, Pieper DH. J Bacteriol (2002) 184(19): 5261-74.
- cis-2-Chlorodienelactone ([O-]C(=O)\C=C1\OC(=O)C(Cl)=C1) => 2-Chloromaleylacetate ([O-]C(=O)CC(=O)\C=C(\Cl)C([O-])=O); catalysed by dienelactone hydrolase (EC 3.1.1.45); reference: Pathak D, Ollis D. J Mol Biol (1990) 214(2): 497-525.
- 2,5-Dichloro-carboxymethylenebut-2-en-4-olide ([O-]C(=O)C(\Cl)=C1\OC(=O)C(Cl)=C1) + H2O => 2,5-Dichloro-4-oxohex-2-enedioate ([O-]C(=O)C(Cl)C(=O)\C=C(\Cl)C([O-])=O) + H+; catalysed by dienelactone hydrolase (EC 3.1.1.45); reference: van der Meer JR, van Neerven AR, de Vries EJ, de Vos WM, Zehnder AJ. J Bacteriol (1991) 173(1): 6-15.
- 4-Methylenebut-2-en-4-olide (C=C1OC(=O)C=C1) + OH- => cis-Acetylacrylate (CC(=O)\C=C/C([O-])=O); catalysed by dienelactone hydrolase (EC 3.1.1.45); reference: Bruckmann M, Blasco R, Timmis KN, Pieper DH. J Bacteriol (1998) 180(2): 400-2.
- 2,3,5-Trichlorodienelactone ([O-]C(=O)C(\Cl)=C1\OC(=O)C(Cl)=C1Cl) + H2O => 2,3,5-Trichloromaleylacetic acid ([O-]C(=O)C(Cl)C(=O)C(\Cl)=C(\Cl)C([O-])=O); catalysed by dienelactone hydrolase (EC 3.1.1.45); reference: Ngai KL, Schlomann M, Knackmuss HJ, Ornston LN. J Bacteriol (1987) 169(2): 699-703.
Comments:
This rule is part of the intradiol ring cleavage super rule.
Similarities:
bt0024: Ester --> Alcohol + Carboxylate
Enzymes whose known reactions match this rule in silico (enviLink): dienelactone hydrolase (EC 3.1.1.45).